D-myo-inositol-1,4-bisphosphate 1-phosphohydrolase
KEGG reaction R03393

[Equation]
1D-myo-Inositol 1,4-bisphosphate + H2O <=> myo-Inositol 4-phosphate + Orthophosphate

[Compounds]
H2O (C00001, H2O)
Orthophosphate (C00009, H3PO4)
1D-myo-Inositol 1,4-bisphosphate (C01220, C6H14O12P2)
myo-Inositol 4-phosphate (C03546, C6H13O9P)

[Substrate-product pairs]
1D-myo-Inositol 1,4-bisphosphate / myo-Inositol 4-phosphate (RC00078)

[Pathways]
Inositol phosphate metabolism (map00562)
Metabolic pathways (map01100)

[Enzymes]
inositol-1,4-bisphosphate 1-phosphatase (EC 3.1.3.57)

[Orthologs]
inositol polyphosphate 1-phosphatase (INPP1, K01107): human INPP1
3'(2'), 5'-bisphosphate nucleotidase / inositol polyphosphate 1-phosphatase (SAL, K15422): Arabidopsis AT5G09290, SAL1, AT5G63990, SAL2

[Cross-references]
RHEA: 15556
